L-tyrosine disodium salt (cpd30712) in ModelSEED biochemistry

Formed in:
- L-tyrosine disodium salt [inside] <=> L-tyrosine disodium salt [outside] (rxn39219)